PCBP2 (poly(rC) binding protein 2)
Homo sapiens, CollecTRI2

Regulator class: candidate transcription cofactor
Content: signed links from curated resources and from text mining of abstracts (ExTRI2); counts in brackets are statements of an increase or a decrease

Activated targets (14):
- CDK2 (cyclin dependent kinase 2): ExTRI2; PMID 29744291
- CEBPA (CCAAT enhancer binding protein alpha): ExTRI2; PMID 11753385, 17475908, 16831266
- DOHH (deoxyhypusine hydroxylase): ExTRI2; PMID 24843120
- GPX2 (glutathione peroxidase 2): ExTRI2 (2 up, 0 down); PMID 35798180
- MAPT (microtubule associated protein tau): ExTRI2; PMID 21723381, 15094196
- MYC (MYC proto-oncogene, bHLH transcription factor): ExTRI2 (2 up, 0 down); PMID 26803058, 31361039, 12970749
- NT5E (5'-nucleotidase ecto): ExTRI2 (3 up, 0 down); PMID 33037085
- PSMB5 (proteasome 20S subunit beta 5): ExTRI2; PMID 33414446
- RRM1 (ribonucleotide reductase catalytic subunit M1): ExTRI2; PMID 32324262
- SLC7A11 (solute carrier family 7 member 11): ExTRI2 (2 up, 0 down); PMID 36147463
- SMAD2 (SMAD family member 2): ExTRI2 (2 up, 0 down); PMID 7166520, 31693182
- SMAD7 (SMAD family member 7): ExTRI2 (2 up, 0 down); PMID 7166520, 31693182
- SORT1 (sortilin 1): ExTRI2 (2 up, 0 down); PMID 31961070
- TGFB1 (transforming growth factor beta 1): ExTRI2 (2 up, 0 down); PMID 31693182, 7166520

Repressed targets (15):
- ADGRG1 (adhesion G protein-coupled receptor G1): ExTRI2 (1 up, 2 down); PMID 26116532
- ARHGDIA (Rho GDP dissociation inhibitor alpha): ExTRI2; PMID 26761212
- BRCA1 (BRCA1 DNA repair associated): ExTRI2; PMID 22431556
- CASP3 (caspase 3): ExTRI2; PMID 27461833
- DCTN6 (dynactin subunit 6): ExTRI2; PMID 27748915
- FHL3 (four and a half LIM domains 3): ExTRI2 (0 up, 9 down); PMID 31693182, 7166520, 23585479, 24998228, 33987874
- FOS (Fos proto-oncogene, AP-1 transcription factor subunit): ExTRI2; PMID 33604677
- G6PC1 (glucose-6-phosphatase catalytic subunit 1): ExTRI2; PMID 26002461
- ITGAM (integrin subunit alpha M): ExTRI2; PMID 27573788
- MAVS (mitochondrial antiviral signaling protein): ExTRI2 (0 up, 2 down); PMID 22105485
- MIR328 (microRNA 328): ExTRI2; PMID 20211135
- NCAPG2 (non-SMC condensin II complex subunit G2): ExTRI2 (1 up, 1 down); PMID 37544634
- PCK2 (phosphoenolpyruvate carboxykinase 2, mitochondrial): ExTRI2; PMID 26002461
- TP53 (tumor protein p53): ExTRI2 (4 up, 1 down); PMID 34948101, 36522487
- YAP1 (Yes1 associated transcriptional regulator): ExTRI2 (0 up, 3 down); PMID 34916222, 27215387

Targets with no sign in the literature, given a positive sign by the database's default rules (10):
- BCL2 (BCL2 apoptosis regulator): ExTRI2; PMID 27748915
- HIF1A (hypoxia inducible factor 1 subunit alpha): ExTRI2; PMID 23640898
- S100A9 (S100 calcium binding protein A9): ExTRI2; PMID 27573788
- SLC40A1 (solute carrier family 40 member 1): ExTRI2; PMID 27302059
- BAX (BCL2 associated X, apoptosis regulator): ExTRI2; PMID 27748915
- SLC11A2 (solute carrier family 11 member 2): ExTRI2; PMID 24854545
- GPX4 (glutathione peroxidase 4): ExTRI2; PMID 33414446
- ADI1 (acireductone dioxygenase 1): ExTRI2; PMID 32480040
- STAT1 (signal transducer and activator of transcription 1): ExTRI2; PMID 32284404
- MIR34A (microRNA 34a): ExTRI2; PMID 24796666
